Curated chemical-gene interactions, Comparative Toxicogenomics Database
Organism: Spodoptera litura

Effects on cell and tissue processes:
- the compound results in decreased glutathione derivative biosynthetic process, in Ovary, Cell Line (PMID 29749087)
- the compound promotes the reaction [indole-3-carbinol results in increased negative regulation of cell population proliferation], in Ovary, Cell Line (PMID 29749087)

Compound: Ethacrynic Acid (MeSH D004976)
